# Hoxb8-Meis2-Pbx2 complex
Organism: Mus musculus
Source: CORUM 5.0

Subunits:
- Hoxb8
- Meis2
- Pbx2